Pathway: chlorophyll biosynthesis (light-independent)
Organism: Chaetosphaeridium globosum (Charophycean green alga) (Herposteiron globosum)

Class: Porphyrin-containing compound metabolism

Member: Light-independent protochlorophyllide reductase subunit B, gene chlB, UniProt Q8MA01, EC 1.3.7.7
  chlorophyllide a + oxidized 2[4Fe-4S]-[ferredoxin] + 2 ADP + 2 phosphate = protochlorophyllide a + reduced 2[4Fe-4S]-[ferredoxin] + 2 ATP + 2 H2O [RHEA:28202]
  Cofactors: [4Fe-4S] cluster
  Location: Plastid, chloroplast
  Evidence for the pathway: by sequence model
Member: Light-independent protochlorophyllide reductase iron-sulfur ATP-binding protein, gene chlL-A, UniProt Q8LU58, EC 1.3.7.7
  chlorophyllide a + oxidized 2[4Fe-4S]-[ferredoxin] + 2 ADP + 2 phosphate = protochlorophyllide a + reduced 2[4Fe-4S]-[ferredoxin] + 2 ATP + 2 H2O [RHEA:28202]
  Cofactors: [4Fe-4S] cluster
  Location: Plastid, chloroplast
  Function: Component of the dark-operative protochlorophyllide reductase (DPOR) that uses Mg-ATP and reduced ferredoxin to reduce ring D of protochlorophyllide (Pchlide) to form chlorophyllide a (Chlide). This reaction is light-independent. The L component serves as a unique electron donor to the NB-component of the complex, and binds Mg-ATP.
  Evidence for the pathway: by sequence model
Member: Light-independent protochlorophyllide reductase subunit N, gene chlN-1, UniProt Q8LW53, EC 1.3.7.7
  chlorophyllide a + oxidized 2[4Fe-4S]-[ferredoxin] + 2 ADP + 2 phosphate = protochlorophyllide a + reduced 2[4Fe-4S]-[ferredoxin] + 2 ATP + 2 H2O [RHEA:28202]
  Cofactors: [4Fe-4S] cluster
  Location: Plastid, chloroplast
  Evidence for the pathway: by sequence model
